Curated chemical-gene interactions, Comparative Toxicogenomics Database
Organism: Canis lupus familiaris

Effects on cell and tissue processes:
- [[Polychlorinated Biphenyls co-treated with Phenobarbital] affects lysine biosynthetic process] which results in increased abundance of the compound, in Brain (PMID 31195005)

Compound: Lysine (MeSH D008239)
